# CYP17A1
Organism: Homo sapiens
Protein name: Steroid 17-alpha-hydroxylase/17,20 lyase

Receptors in cell-cell communication lists:
- AR (Androgen receptor): listed by OmniPath ligrecextra